Pathway figure: Mitochondrial dynamics in cancer
Paper: Mitochondrial dynamics and cancer: mechanisms and targeted therapy. Aixin Wang, et al. Cell Biol Toxicol. 2026 Apr 6;42(1). PMC13186849, F4

Caption: Mitochondrial dynamics in cancer. In tumor cells, the levels of mitochondrial fission-related proteins increase, while those of fusion-related proteins decrease. Activation of oncogenic factors such as the Ras oncogene or the MAPK signaling pathway can trigger ERK to phosphorylate serine 616 of Drp1, leading to enhanced mitochondrial fission. This abnormality in mitochondrial dynamics promotes tumor cell proliferation and metabolic reprogramming, inhibits apoptosis, facilitates metastasis and invasion, and enhances tumor drug resistance. Additionally, abnormal mitochondrial dynamics can promote immune evasion by regulating immune cell function in the TME. In tumor-infiltrating lymphocytes (TILs), PD-1 signaling downregulates the phosphorylation of Drp1 at serine 616, resulting in mitochondrial elongation, impaired T cell motility, arrested proliferation, and functional exhaustion, which prevents effective immune surveillance. In the hypoxic microenvironment, sustained activation of the mTOR-Drp1 pathway leads to excessive mitochondrial fission in tumor-infiltrating natural killer (NK) cells, promoting their apoptosis and enabling tumors to escape immune surveillance. Figure is created by Figdraw.Adapted from: Chen W, Zhao H, Li Y. Mitochondrial dynamics in health and disease: mechanisms and potential targets. Signal Transduct Target Ther. 2023;8:333. Available under a CC BY 4.0 license (https://creativecommons.org/licenses/by/4.0/)
